Organism: Homo sapiens
Type: enzyme
EC: 3.1.1.2, 3.1.1.81, 3.1.8.1
Location: Secreted; extracellular space
General function: Involved in arylesterase activity
Specific function: Has low activity towards the organophosphate paraxon and aromatic carboxylic acid esters. Rapidly hydrolyzes lactones such as statin prodrugs (e.g. lovastatin). Hydrolyzes aromatic lactones and 5- or 6-member ring lactones with aliphatic substituents but not simple lactones or those with polar substituents.
Domains: Arylesterase (PF01731)

## Reactions
A phenyl acetate + Water = a phenol + Acetic acid (experimental data)
An aryl dialkyl phosphate + Water = dialkyl phosphate + an aryl alcohol (experimental data)
An N-acyl-L-homoserine lactone + Water = an N-acyl-L-homoserine (experimental data)
reaction R05421 (experimental data)
reaction R05548 (experimental data)
reaction R06893 (experimental data)

## Associated metabolites
Phenol; Propyl alcohol; 1-Butanol; Isobutanol; 1-Pentanol; 1-Hexanol; Isopropyl alcohol; Acetic acid; 4-Nitrophenol; Parathion; Diethylthiophosphate; Water; Hydroquinone; Adenosine triphosphate; ADP; Adenosine monophosphate; Pyrophosphate; Phosphate; Lovastatin (PMID 10931838); Edetic Acid (PMID 17292339); Paraoxon; Diethylphosphate; 4-Hydroxyphenyl acetate

## Gene Ontology
Biological process: response to external stimulus; carboxylic acid catabolic process; aromatic compound catabolic process
Cellular component: extracellular region; extracellular space
Component: extracellular region
Function: catalytic activity; arylesterase activity; carboxylesterase activity; hydrolase activity; hydrolase activity, acting on ester bonds
Molecular function: protein homodimerization activity; metal ion binding; aryldialkylphosphatase activity; arylesterase activity

## References
PMID 15489334, PMID 19690332, PMID 12690205, PMID 16335952, PMID 12853948, PMID 8661009, PMID 15772423

Protein: Serum paraoxonase/lactonase 3 (gene PON3, UniProt Q15166, HMDBP00089, locus 7q21.3)